# 4-alpha-L-fucosyltransferase (wecF, b4481, UniProt P56258); also called TDP-Fuc4NAc:lipid II Fuc4NAc transferase, Fuc4NAc transferase

Organism: Escherichia coli K-12 MG1655
EC: 2.4.1.325
Location: Cell inner membrane; Peripheral membrane protein (Potential)
General function: Involved in fucosyltransferase activity
Specific function: Catalyzes the synthesis of Und-PP-GlcNAc-ManNAcA-Fuc4NAc (Lipid III), the third lipid-linked intermediate involved in ECA synthesis

## Reactions
Undecaprenyl N-acetyl-glucosaminyl-N-acetyl-mannosaminuronate pyrophosphate + TDP-Fuc4NAc + Undecaprenyl-diphospho-N-acetylglucosamine-N-acetylmannosaminuronate => Hydrogen ion + dTDP + Undecaprenyl N-acetyl-glucosaminyl-N-acetyl-mannosaminuronate-4-acetamido-4,6-dideoxy-D-galactose pyrophosphate + Undecaprenyl-diphospho N-acetylglucosamine-N-acetylmannosaminuronate-N-acetamido-4,6-dideoxy-D-galactose
TDP-Fuc4NAc + Und-PP-GlcNAc-ManNAcA => Thiamine pyrophosphate + Und-PP-GlcNAc-ManNAcA-Fuc4NAc

## Pathways
Secondary Metabolites: enterobacterial common antigen biosynthesis (PW000959); Secondary Metabolites: enterobacterial common antigen biosynthesis 2 (PW002045); Secondary Metabolites: enterobacterial common antigen biosynthesis 3 (PW002046)

## Metabolites
dTDP; dTDP-4-acetamido-4,6-dideoxy-alpha-D-galactose; dTDP-4-Acetamido-4,6-dideoxy-D-galactose; Hydrogen ion; TDP-Fuc4NAc; Thiamine pyrophosphate; Undecaprenyl phosphate; Undecaprenyl-diphospho N-acetylglucosamine-N-acetylmannosaminuronate-N-acetamido-4,6-dideoxy-D-galactose; Undecaprenyl-diphospho-N-acetylglucosamine-N-acetylmannosaminuronate

## Gene Ontology
Component: cell part; cell wall; external encapsulating structure; Gram-negative-bacterium-type cell wall; peptidoglycan-based cell wall
Function: catalytic activity; fucosyltransferase activity; transferase activity; transferase activity, transferring glycosyl groups; transferase activity, transferring hexosyl groups
Process: carbohydrate metabolic process; cellular polysaccharide biosynthetic process; enterobacterial common antigen biosynthetic process; metabolic process; polysaccharide biosynthetic process; polysaccharide metabolic process; primary metabolic process

## References
PMID 9278503, PMID 1379743, PMID 16738553, PMID 11673418, PMID 16397293